COG7 (SGD:S000002973)
GO-CAM causal activity model. Organism: Saccharomyces cerevisiae S288C.

Annotated activities:
- COG7 acts in cytoplasm to vacuole targeting by the Cvt pathway [PMID 20065092]
- COG7 acts in intra-Golgi vesicle-mediated transport [PMID 11703943]
- COG7 has no recorded molecular function [GO_REF:0000015]
Other statements:
- COG7 (located in cytosol) [PMID 26928762]
- COG7 (located in mitochondrion) [PMID 14576278]
- COG7 (part of COG complex) [PMID 11703943]